# PhnF regulon

Organism: Silicibacter TM1040
Source: RegPrecise 3
Regulator type: Transcription factor
Regulation mode: repressor
Size: 7 genes in 1 operons
Method: comparative genomics reconstruction; positions are relative to the first gene's start codon

Regulated operons:
Operon phnG-phnH-phnI-phnJ-phnK-phnL-phnN
  Site: TTGTCTAGTTGTATAGGACA at -53 (score 4.5)
  phnG (TM1040_3703): Methylphosphonate degradation complex, carbon-phosphorus lyase subunit PhnG
  phnH (TM1040_3702): Methylphosphonate degradation complex, carbon-phosphorus lyase subunit PhnH
  phnI (TM1040_3701): Methylphosphonate degradation complex, carbon-phosphorus lyase subunit PhnI
  phnJ (TM1040_3700): Methylphosphonate degradation complex, carbon-phosphorus lyase subunit PhnJ
  phnK (TM1040_3699): Methylphosphonate degradation complex, carbon-phosphorus lyase subunit PhnK
  phnL (TM1040_3698): Methylphosphonate degradation complex, carbon-phosphorus lyase subunit PhnL
  phnN (TM1040_3697): Ribose 1,5-bisphosphokinase activity (phosphoribosyl diphosphate forming)

Biological process: Phosphonate utilization
Regulator family: GntR/Others
Regulator locus tag: TM1040_3704
Regulog: PhnF - Rhodobacterales
